Organism: Homo sapiens
Source: UniProt keyword, keyword

Members (4957):
- NEU2, NEU3, NEU4, NEURL1, NEURL1B, NEURL4, NFASC, NFATC1, NFATC2, NFATC3, NFATC4, NFKB1, NFKB2, NFKBIA, NFKBIB, NFKBID, NFKBIE, NFKBIL1, NFKBIZ, NFX1, NFXL1, NGFR, NHERF1, NHERF2, NHERF4, NHLRC1, NHLRC2, NHLRC3, NHLRC4, NID1, NID2, NIN, NINL, NIPBL, NISCH, NKTR, NLE1, NLRC3, NLRC4, NLRC5, NLRP1, NLRP11, NLRP12, NLRP13, NLRP14, NLRP2, NLRP3, NLRP4, NLRP5, NLRP6
- NLRP7, NLRP8, NLRP9, NLRX1, NME8, NOD1, NOD2, NOL10, NOLC1, NONO, NOP9, NOTCH1, NOTCH2, NOTCH2NLA, NOTCH2NLB, NOTCH2NLC, NOTCH2NLR, NOTCH3, NOTCH4, NOVA1, NOVA2, NOX5, NOXA1, NOXO1, NPAS1, NPAS2, NPAS3, NPAS4, NPHP3, NPHS1, NPNT, NPTN, NR0B1, NRAP, NRARP, NRCAM, NRDE2, NRIP1, NRP1, NRP2, NRROS, NRXN1, NRXN2, NRXN3, NSD1, NSD2, NSD3, NSF, NSMAF, NTM
- NTN1, NTN3, NTN4, NTN5, NTNG1, NTNG2, NTRK1, NTRK2, NTRK3, NUB1, NUCB1, NUCB2, NUDT12, NUP153, NUP214, NUP37, NUP42, NUP43, NUP50, NUP54, NUP58, NUP62, NUP98, NVL, NWD1, NWD2, NXF1, NXF2B, NXF5, NXPH4, NYX, OAS2, OAS3, OASL, OBSCN, OBSL1, OC90, OCM, OCM2, ODAD2, ODAD4, ODF1, OGFR, OGN, OGT, OMD, OMG, OPCML, OPTC, OSBPL1A
- OSCAR, OSMR, OSR1, OSR2, OSTF1, OTOF, OTOG, OTOGL, OTOL1, OVCH1, OVCH2, OVOL1, OVOL2, OVOL3, P0DOX2, P0DOX4, P0DOX5, P0DOX6, P0DOX7, P3H1, P3H2, P3H3, P4HB, P4HTM, PAAF1, PABPC1, PABPC1L, PABPC1L2A, PABPC3, PABPC4, PABPC4L, PABPC5, PAFAH1B1, PAK1IP1, PALB2, PALLD, PALM3, PALS1, PALS2, PAM, PAMR1, PAN2, PAPLN, PAPPA, PAPPA2, PARD3, PARD3B, PARP1, PARP12, PARP14
- PARP15, PARP9, PARVA, PARVB, PARVG, PASK, PATJ, PATZ1, PAXIP1, PBRM1, PCBP1, PCBP2, PCBP3, PCBP4, PCDH1, PCDH10, PCDH11X, PCDH11Y, PCDH12, PCDH15, PCDH17, PCDH18, PCDH19, PCDH20, PCDH7, PCDH8, PCDH9, PCDHA1, PCDHA10, PCDHA11, PCDHA12, PCDHA13, PCDHA2, PCDHA3, PCDHA4, PCDHA5, PCDHA6, PCDHA7, PCDHA8, PCDHA9, PCDHAC1, PCDHAC2, PCDHB1, PCDHB10, PCDHB11, PCDHB12, PCDHB13, PCDHB14, PCDHB15, PCDHB16
- PCDHB18P, PCDHB2, PCDHB3, PCDHB4, PCDHB5, PCDHB6, PCDHB7, PCDHB8, PCDHB9, PCDHGA1, PCDHGA10, PCDHGA11, PCDHGA12, PCDHGA2, PCDHGA3, PCDHGA4, PCDHGA5, PCDHGA6, PCDHGA7, PCDHGA8, PCDHGA9, PCDHGB1, PCDHGB2, PCDHGB3, PCDHGB4, PCDHGB5, PCDHGB6, PCDHGB7, PCDHGC3, PCDHGC4, PCDHGC5, PCLO, PCOLCE, PCOLCE2, PCP2, PCSK5, PCSK6, PCYT1A, PDCD11, PDCD1LG2, PDCD4, PDCD6, PDCD7, PDE10A, PDE11A, PDE2A, PDE5A, PDE6A, PDE6B, PDE6C
- PDGFRA, PDGFRB, PDGFRL, PDIA2, PDIA3, PDIA4, PDIA5, PDIA6, PDLIM5, PDLIM7, PDS5A, PDS5B, PDZD2, PDZD7, PDZK1, PDZK1P1, PDZRN3, PDZRN4, PEAR1, PECAM1, PEF1, PEG3, PELP1, PER1, PER2, PER3, PEX1, PEX5, PEX5L, PEX6, PEX7, PGGT1B, PGLYRP3, PGLYRP4, PGS1, PHACTR1, PHACTR2, PHACTR3, PHACTR4, PHF1, PHF10, PHF12, PHF14, PHF19, PHF20, PHF20L1, PHF6, PHIP, PHLDA1, PHLPP1
- PHLPP2, PI3, PIAS1, PIDD1, PIGR, PIK3R1, PIK3R2, PIK3R3, PIK3R4, PIMREG, PIPSL, PKD1, PKD1L1, PKHD1, PKHD1L1, PKN1, PKN2, PKN3, PKP1, PKP2, PKP3, PKP4, PLA2G6, PLA2R1, PLAA, PLAG1, PLAGL1, PLAGL2, PLAT, PLAUR, PLB1, PLCD1, PLCD3, PLCD4, PLCE1, PLCG1, PLCG2, PLCH1, PLCH2, PLD1, PLD2, PLD3, PLD4, PLD5, PLEC, PLEK, PLEK2, PLEKHA1, PLEKHA2, PLEKHA5
- PLEKHA7, PLEKHH1, PLEKHH2, PLEKHM1, PLEKHM3, PLEKHN1, PLG, PLIN4, PLK1, PLK2, PLK3, PLRG1, PLS1, PLS3, PLSCR1, PLSCR3, PLSCR4, PLXNA1, PLXNA2, PLXNA3, PLXNA4, PLXNB1, PLXNB2, PLXNB3, PLXND1, PMEL, PMEPA1, PML, PNPLA6, PNPLA7, POC1A, POC1B, POC5, PODN, PODNL1, POGZ, POLK, POLR2A, POM121, POM121B, POM121C, POMT1, POMT2, POSTN, POTEA, POTEB, POTEB2, POTEB3, POTEC, POTED
- POTEE, POTEF, POTEG, POTEH, POTEI, POTEJ, POTEM, PPARGC1B, PPEF1, PPEF2, PPFIA1, PPFIA2, PPFIA3, PPFIA4, PPFIBP1, PPFIBP2, PPID, PPL, PPM1E, PPM1G, PPP1R12A, PPP1R12B, PPP1R12C, PPP1R13B, PPP1R13L, PPP1R15A, PPP1R16A, PPP1R16B, PPP1R27, PPP1R37, PPP1R42, PPP1R7, PPP1R8, PPP2R1A, PPP2R1B, PPP2R2A, PPP2R2B, PPP2R2C, PPP2R2D, PPP2R3A, PPP2R3C, PPP2R5D, PPP3R1, PPP3R2, PPP4R1, PPP4R1L, PPP4R4, PPP5C, PPWD1, PQBP1
- PRAM1, PRAME, PRAMEF1, PRAMEF10, PRAMEF11, PRAMEF12, PRAMEF13, PRAMEF14, PRAMEF15, PRAMEF17, PRAMEF18, PRAMEF19, PRAMEF2, PRAMEF20, PRAMEF22, PRAMEF25, PRAMEF26, PRAMEF27, PRAMEF33, PRAMEF4, PRAMEF5, PRAMEF6, PRAMEF7, PRAMEF8, PRAMEF9, PRB1, PRB2, PRB3, PRB4, PRDM1, PRDM10, PRDM12, PRDM13, PRDM14, PRDM15, PRDM16, PRDM2, PRDM4, PRDM5, PRDM6, PRDM8, PRDM9, PREB, PRELP, PREX1, PREX2, PRG4, PRH2, PRICKLE1, PRICKLE2
- PRICKLE3, PRICKLE4, PRKAG1, PRKAG2, PRKAG3, PRKAR1A, PRKAR1B, PRKAR2A, PRKAR2B, PRKCA, PRKCB, PRKCD, PRKCE, PRKCG, PRKCH, PRKCQ, PRKCSH, PRKD1, PRKD2, PRKD3, PRKDC, PRKN, PRKRA, PRLR, PRMT7, PRMT8, PRMT9, PRNP, PROC, PROS1, PROZ, PRPF19, PRPF39, PRPF4, PRPF40A, PRPF40B, PRPF6, PRR3, PRRC2A, PRSS12, PRSS36, PRSS53, PRTG, PRX, PSAP, PSAPL1, PSG1, PSG11, PSG2, PSG3
- PSG4, PSG5, PSG6, PSG7, PSG8, PSG9, PSMD1, PSMD10, PSMD2, PSMD4, PSME4, PSPC1, PSRC1, PTAR1, PTBP1, PTBP2, PTBP3, PTCD1, PTCD3, PTGFRN, PTK7, PTPN11, PTPN13, PTPN23, PTPN6, PTPRA, PTPRB, PTPRC, PTPRD, PTPRE, PTPRF, PTPRG, PTPRH, PTPRJ, PTPRK, PTPRM, PTPRO, PTPRQ, PTPRS, PTPRT, PTPRU, PTPRZ1, PTTG1, PUF60, PUM1, PUM2, PUM3, PURA, PVALB, PVALEF
- PVR, PWP1, PWP2, PXDN, PXDNL, PXN, Q6ZQT0, RAB11FIP2, RAB11FIP3, RAB34, RABEPK, RABGGTA, RABGGTB, RACK1, RAD23A, RAD23B, RAD54L2, RAE1, RAI14, RANBP2, RANBP6, RANGAP1, RAP1GDS1, RAPGEF4, RAPSN, RARRES1, RASA1, RASA2, RASA3, RASA4, RASA4B, RASAL1, RASEF, RASGRF1, RASGRF2, RASGRP1, RASGRP2, RASGRP3, RAVER1, RAVER2, RBAK, RBBP4, RBBP5, RBBP7, RBCK1, RBM10, RBM12, RBM12B, RBM14, RBM15
- RBM15B, RBM19, RBM23, RBM26, RBM28, RBM34, RBM39, RBM4, RBM45, RBM46, RBM47, RBM4B, RBM5, RBMS1, RBMS2, RBMS3, RBP3, RBPJ, RC3H1, RCBTB1, RCBTB2, RCC1, RCC1L, RCC2, RCCD1, RCN1, RCN2, RCN3, RCOR1, RCOR2, RCOR3, RCVRN, RECK, RELCH, RELN, REPIN1, REPS1, REPS2, REST, REXO5, RFESD, RFFL, RFWD3, RFXANK, RGPD1, RGPD2, RGPD3, RGPD4, RGPD6, RGPD8
- RGS12, RGS14, RGS22, RHBDL3, RHOBTB1, RHOBTB2, RHOBTB3, RHOT1, RHOT2, RIC1, RIGI, RIMBP2, RIMBP3, RIMBP3B, RIMBP3C, RIMS1, RIMS2, RIPK4, RLF, RMDN1, RNASEL, RNF138, RNF14, RNF144A, RNF144B, RNF17, RNF19A, RNF19B, RNF216, RNF217, RNF31, RNF32, RNF34, RNH1, RNPC3, RO60, ROBO1, ROBO2, ROBO3, ROBO4, ROS1, RP1, RP1L1, RPAP3, RPGR, RPGRIP1L, RPH3A, RPL14, RPL29, RPL7
- RPS2, RPS6KA1, RPS6KA2, RPS6KA3, RPS6KA4, RPS6KA5, RPS6KA6, RPS6KC1, RPSA, RPSA2, RPTN, RPTOR, RRBP1, RREB1, RRP9, RSPH1, RSPH10B, RSPH10B2, RSPH14, RSPO1, RSPO3, RSU1, RTN4R, RTN4RL1, RTN4RL2, RXFP1, RXFP2, RYR1, RYR2, RYR3, S100A1, S100A11, S100A12, S100A13, S100A16, S100A2, S100A3, S100A4, S100A5, S100A6, S100A7, S100A7A, S100A7L2, S100A8, S100A9, S100B, S100G, S100P, S100Z, SALL1
- SALL2, SALL3, SALL4, SARM1, SART3, SASH1, SATB1, SATB2, SAV1, SAXO1, SCAF1, SCAP, SCARA3, SCARF1, SCARF2, SCART1, SCEL, SCGN, SCIN, SCMH1, SCML2, SCN10A, SCN11A, SCN1A, SCN2A, SCN3A, SCN4A, SCN5A, SCN7A, SCN8A, SCN9A, SCRIB, SCRT1, SCRT2, SCUBE1, SCUBE2, SCUBE3, SCYGR1, SCYGR10, SCYGR2, SCYGR3, SCYGR4, SCYGR5, SCYGR6, SCYGR7, SCYGR8, SCYGR9, SCYL1, SCYL3, SDCBP
- SDCBP2, SDF2, SDF2L1, SDF4, SDHAF1, SDK1, SDK2, SEC13, SEC31A, SEC31B, SEC63, SEH1L, SEL1L, SEL1L2, SEL1L3, SELE, SELL, SELP, SELPLG, SEMA5A, SEMA5B, SEMG1, SEMG2, SERGEF, SERPIND1, SERPING1, SESTD1, SETBP1, SETD7, SETDB1, SEZ6, SEZ6L, SEZ6L2, SF3A1, SF3A2, SF3B1, SF3B4, SFI1, SFMBT1, SFMBT2, SFPQ, SFSWAP, SFTPB, SFTPD, SGTA, SGTB, SH3BP4, SH3D19, SH3KBP1, SH3PXD2A
- SH3PXD2B, SH3RF1, SH3RF2, SH3RF3, SH3TC1, SH3TC2, SHANK1, SHANK2, SHANK3, SHBG, SHCBP1, SHCBP1L, SHKBP1, SHOC2, SI, SIGLEC1, SIGLEC10, SIGLEC11, SIGLEC12, SIGLEC14, SIGLEC16, SIGLEC5, SIGLEC6, SIGLEC7, SIGLEC8, SIGLEC9, SIM1, SIM2, SIN3A, SIN3B, SIRPA, SIRPB1, SIRPB2, SIRPG, SKI, SKIC3, SKIC8, SKP2, SLAMF1, SLC23A2, SLC24A1, SLC24A2, SLC24A3, SLC24A4, SLC25A1, SLC25A10, SLC25A11, SLC25A12, SLC25A13, SLC25A14
- SLC25A15, SLC25A16, SLC25A17, SLC25A18, SLC25A19, SLC25A2, SLC25A20, SLC25A21, SLC25A22, SLC25A23, SLC25A24, SLC25A25, SLC25A26, SLC25A27, SLC25A28, SLC25A29, SLC25A3, SLC25A30, SLC25A31, SLC25A32, SLC25A33, SLC25A34, SLC25A35, SLC25A36, SLC25A37, SLC25A38, SLC25A39, SLC25A4, SLC25A40, SLC25A41, SLC25A42, SLC25A43, SLC25A44, SLC25A45, SLC25A46, SLC25A47, SLC25A48, SLC25A5, SLC25A51, SLC25A52, SLC25A53, SLC25A6, SLC30A1, SLC35G1, SLC35G2, SLC35G3, SLC35G4, SLC35G5, SLC35G6, SLC41A1
- SLC41A2, SLC50A1, SLC66A1, SLC66A2, SLC8A1, SLC8A2, SLC8A3, SLF1, SLIT1, SLIT2, SLIT3, SLITRK1, SLITRK2, SLITRK3, SLITRK4, SLITRK5, SLITRK6, SLPI, SLX4, SMARCA1, SMARCA5, SMARCAD1, SMARCAL1, SMARCB1, SMCP, SMG7, SMOC1, SMOC2, SMR3A, SMR3B, SMU1, SMURF1, SMURF2, SNAI1, SNAI2, SNAI3, SNAP23, SNAP25, SNAP47, SNAPC4, SNCA, SNCAIP, SNCB, SNCG, SND1, SNED1, SNRNP200, SNRNP40, SNRPA, SNRPA1
- SNRPB, SNRPB2, SNRPD1, SNRPD3, SNRPN, SNTA1, SNTB1, SNTB2, SOBP, SON, SORBS1, SORBS2, SORBS3, SORCS1, SORCS2, SORCS3, SORL1, SORT1, SOWAHA, SOWAHB, SOWAHC, SOWAHD, SP1, SP100, SP2, SP3, SP4, SP5, SP6, SP7, SP8, SP9, SPAG1, SPAG16, SPAG6, SPATA17, SPATA31H1, SPEG, SPEGNB, SPEN, SPIN1, SPINK5, SPINK8, SPINT1, SPINT2, SPIRE1, SPIRE2, SPMAP2, SPMAP2L, SPON1
- SPRR1A, SPRR1B, SPRR2A, SPRR2B, SPRR2D, SPRR2E, SPRR2F, SPRR2G, SPRR3, SPTA1, SPTAN1, SPTB, SPTBN1, SPTBN2, SPTBN4, SPTBN5, SRCAP, SRGN, SRI, SRP72, SRPX, SRPX2, SRRD, SRSF1, SRSF11, SRSF3, SRSF4, SRSF5, SRSF6, SRSF7, SRSF9, SS18, SS18L1, SSC4D, SSC5D, SSPOP, ST13, ST13P4, ST13P5, ST14, ST18, STAB1, STAB2, STAC, STAC2, STAC3, STAU1, STAU2, STIP1, STK11IP
- STON2, STPG1, STPG2, STRAP, STRBP, STRN, STRN3, STRN4, STUB1, STXBP4, STXBP5, STXBP5L, SUGP1, SUGP2, SUGT1, SUPT5H, SUSD1, SUSD4, SVEP1, SVIL, SYK, SYMPK, SYN1, SYNCRIP, SYNE1, SYNE2, SYNE3, SYNJ1, SYNPR, SYNRG, SYP, SYT1, SYT10, SYT11, SYT12, SYT13, SYT14, SYT15, SYT15B, SYT16, SYT17, SYT2, SYT3, SYT4, SYT5, SYT6, SYT7, SYT8, SYT9, SYTL1
- SYTL2, SYTL3, SYTL4, SYTL5, TACC1, TAF1, TAF15, TAF1L, TAF5, TAF5L, TANC1, TANC2, TANGO6, TAPBPL, TARBP2, TARDBP, TARM1, TAX1BP1, TBC1D31, TBC1D4, TBC1D8, TBC1D8B, TBC1D9, TBC1D9B, TBCD, TBCE, TBCEL, TBL1X, TBL1XR1, TBL1Y, TBL2, TBL3, TBP, TC2N, TCERG1, TCERG1L, TCHH, TCTE1, TDP1, TDRD1, TDRD12, TDRD15, TDRD5, TDRD6, TDRD7, TDRKH, TECPR1, TECPR2, TECTA, TEK
- TENM1, TENM2, TENM3, TENM4, TENT5A, TEP1, TERB1, TES, TEX14, TF, TFAM, TFAP4, TFF2, TFPI, TFPI2, TG, TGFB1I1, TGFBI, TGOLN2, THBD, THBS1, THBS2, THBS3, THBS4, THOC3, THOC6, THSD4, THSD7A, THSD7B, TIA1, TIAL1, TIAM1, TIAM2, TIE1, TIGD5, TJP1, TJP2, TJP3, TLE1, TLE2, TLE3, TLE4, TLE6, TLE7, TLL1, TLL2, TLR1, TLR10, TLR2, TLR3
- TLR4, TLR5, TLR6, TLR7, TLR8, TLR9, TM6SF1, TM6SF2, TMEFF1, TMEFF2, TMIGD1, TMPRSS13, TMPRSS15, TMPRSS6, TMPRSS7, TMPRSS9, TMTC1, TMTC2, TMTC3, TMTC4, TNC, TNFAIP3, TNFRSF10A, TNFRSF10B, TNFRSF10C, TNFRSF10D, TNFRSF11A, TNFRSF11B, TNFRSF13B, TNFRSF14, TNFRSF18, TNFRSF19, TNFRSF1A, TNFRSF1B, TNFRSF21, TNFRSF25, TNFRSF4, TNFRSF6B, TNFRSF8, TNFRSF9, TNKS, TNKS2, TNN, TNNC1, TNNC2, TNNI3K, TNPO1, TNPO2, TNR, TNXA
- TNXB, TOGARAM1, TOLLIP, TOMM34, TOMM70, TONSL, TOP3A, TOPBP1, TP53BP1, TP53BP2, TPBG, TPBGL, TPCN1, TPCN2, TRAF2, TRAF3, TRAF4, TRAF5, TRAF6, TRAF7, TRAIP, TRANK1, TRAPPC12, TRERF1, TRH, TRIL, TRIM16, TRIM2, TRIM24, TRIM28, TRIM3, TRIM32, TRIM33, TRIM34, TRIM36, TRIM42, TRIM45, TRIM46, TRIM56, TRIM66, TRIM67, TRIM71, TRIM8, TRIM9, TRIO, TRIP6, TRNAU1AP, TRO, TROAP, TRPA1
- TRPC1, TRPC3, TRPC4, TRPC5, TRPC6, TRPC7, TRPS1, TRPV1, TRPV2, TRPV3, TRPV4, TRPV5, TRPV6, TSHR, TSHZ1, TSHZ2, TSHZ3, TSKU, TSPEAR, TSPOAP1, TST, TTC1, TTC12, TTC13, TTC14, TTC16, TTC17, TTC19, TTC21A, TTC21B, TTC22, TTC23, TTC24, TTC27, TTC28, TTC29, TTC3, TTC31, TTC32, TTC33, TTC34, TTC36, TTC38, TTC39A, TTC39B, TTC39C, TTC4, TTC41P, TTC5, TTC6
- TTC7A, TTC7B, TTC8, TTC9, TTC9B, TTC9C, TTF1, TTN, TUBGCP6, TULP4, TUT4, TUT7, TWF1, TWF2, TXNDC11, TXNDC2, TXNDC5, TYK2, TYMP, TYRO3, U2AF1, U2AF1L4, U2AF2, UACA, UBA1, UBA7, UBAC1, UBAP1, UBB, UBC, UBD, UBQLN2, UBTF, UBTFL1, UBTFL6, UBXN11, UCP1, UCP2, UCP3, UHRF1, UIMC1, ULK3, ULK4, UMOD, UMODL1, UNC13A, UNC13B, UNC13C, UNC13D, UNC45A
- UNC45B, UNC5B, UNC5C, UNC5D, UNK, UNKL, UPF1, UPF2, USH1C, USH1G, USH2A, USO1, USP13, USP19, USP20, USP25, USP32, USP33, USP37, USP4, USP48, USP5, UTP15, UTP18, UTP20, UTP4, UTP6, UTRN, UTY, VAC14, VASN, VASP, VAV1, VAV2, VAV3, VCAM1, VCAN, VCL, VCX, VCX2, VCX3A, VCX3B, VEGFC, VEGFD, VEZF1, VHL, VIL1, VILL, VIT, VLDLR
- VPS11, VPS13A, VSIG1, VSIG10, VSIG10L, VSIG10L2, VSIG2, VSIG4, VSIG8, VSNL1, VTCN1, VTN, VWA1, VWA2, VWA3A, VWC2, VWC2L, VWCE, VWDE, VWF, WAS, WASL, WBP1, WBP2, WBP2NL, WBP4, WDCP, WDFY1, WDFY2, WDFY3, WDFY4, WDHD1, WDPCP, WDR1, WDR11, WDR12, WDR13, WDR17, WDR18, WDR19, WDR20, WDR24, WDR25, WDR26, WDR27, WDR3, WDR31, WDR33, WDR35, WDR36
- WDR37, WDR38, WDR4, WDR41, WDR43, WDR44, WDR45, WDR45B, WDR46, WDR47, WDR48, WDR5, WDR53, WDR54, WDR55, WDR59, WDR5B, WDR6, WDR62, WDR64, WDR7, WDR70, WDR72, WDR73, WDR74, WDR75, WDR76, WDR77, WDR81, WDR82, WDR83, WDR86, WDR87, WDR88, WDR89, WDR90, WDR91, WDR97, WDSUB1, WDTC1, WFDC2, WFDC3, WFDC5, WFDC8, WFIKKN1, WFIKKN2, WHAMM, WHR1, WHRN, WIF1
- WIPF1, WIPI1, WIPI2, WIZ, WRAP53, WRAP73, WRN, WSB1, WSB2, WSCD1, WSCD2, WT1, WTIP, WWC1, WWC2, WWOX, WWP1, WWP2, XAB2, XIAP, XIRP1, XIRP2, XPO1, XRCC1, XRRA1, YAP1, YTHDC2, YY1, YY2, ZAN, ZAP70, ZBED4, ZBED6, ZBP1, ZBTB1, ZBTB10, ZBTB11, ZBTB12, ZBTB14, ZBTB16, ZBTB17, ZBTB18, ZBTB2, ZBTB20, ZBTB21, ZBTB22, ZBTB24, ZBTB25, ZBTB26, ZBTB3
- ZBTB32, ZBTB33, ZBTB34, ZBTB37, ZBTB38, ZBTB39, ZBTB4, ZBTB40, ZBTB41, ZBTB42, ZBTB43, ZBTB44, ZBTB45, ZBTB46, ZBTB47, ZBTB48, ZBTB49, ZBTB5, ZBTB6, ZBTB7A, ZBTB7B, ZBTB7C, ZBTB8A, ZBTB8B, ZBTB9, ZC2HC1A, ZC2HC1B, ZC3H10, ZC3H11A, ZC3H11B, ZC3H11C, ZC3H13, ZC3H14, ZC3H15, ZC3H3, ZC3H4, ZC3H6, ZC3H7A, ZC3H7B, ZC3H8, ZC3HAV1, ZCCHC13, ZCCHC3, ZCCHC7, ZCCHC9, ZDHHC13, ZDHHC17, ZEB1, ZEB2, ZER1
- ZFAND1, ZFAND2A, ZFAND2B, ZFAT, ZFC3H1, ZFHX2, ZFHX3, ZFHX4, ZFP1, ZFP14, ZFP2, ZFP28, ZFP3, ZFP30, ZFP36, ZFP36L1, ZFP36L2, ZFP37, ZFP41, ZFP42, ZFP57, ZFP62, ZFP64, ZFP69, ZFP69B, ZFP82, ZFP90, ZFP91, ZFP92, ZFPM1, ZFPM2, ZFR, ZFX, ZFY, ZFYVE1, ZHX1, ZHX2, ZHX3, ZIC1, ZIC2, ZIC3, ZIC4, ZIC5, ZIK1, ZIM2, ZIM3, ZKSCAN1, ZKSCAN2, ZKSCAN3, ZKSCAN4
- ZKSCAN5, ZKSCAN7, ZKSCAN8, ZMAT1, ZMAT3, ZMAT4, ZMYM1, ZMYM2, ZMYM3, ZMYM4, ZMYM5, ZMYM6, ZMYND12, ZNF10, ZNF100, ZNF101, ZNF106, ZNF107, ZNF112, ZNF114, ZNF117, ZNF12, ZNF121, ZNF124, ZNF131, ZNF132, ZNF133, ZNF134, ZNF135, ZNF136, ZNF137P, ZNF138, ZNF14, ZNF140, ZNF141, ZNF142, ZNF143, ZNF146, ZNF148, ZNF154, ZNF155, ZNF157, ZNF16, ZNF160, ZNF165, ZNF169, ZNF17, ZNF174, ZNF175, ZNF177
- ZNF18, ZNF180, ZNF181, ZNF182, ZNF184, ZNF189, ZNF19, ZNF195, ZNF197, ZNF2, ZNF20, ZNF200, ZNF202, ZNF205, ZNF207, ZNF208, ZNF211, ZNF212, ZNF213, ZNF214, ZNF215, ZNF217, ZNF219, ZNF22, ZNF221, ZNF222, ZNF223, ZNF224, ZNF225, ZNF226, ZNF227, ZNF229, ZNF23, ZNF230, ZNF232, ZNF233, ZNF234, ZNF235, ZNF236, ZNF239, ZNF24, ZNF248, ZNF25, ZNF250, ZNF251, ZNF253, ZNF254, ZNF256, ZNF257, ZNF26
- ZNF260, ZNF263, ZNF264, ZNF266, ZNF267, ZNF268, ZNF273, ZNF274, ZNF275, ZNF276, ZNF277, ZNF28, ZNF280A, ZNF280B, ZNF280C, ZNF280D, ZNF281, ZNF282, ZNF283, ZNF284, ZNF285, ZNF286A, ZNF286B, ZNF287, ZNF292, ZNF296, ZNF3, ZNF30, ZNF300, ZNF302, ZNF304, ZNF311, ZNF316, ZNF317, ZNF318, ZNF319, ZNF32, ZNF320, ZNF322, ZNF324, ZNF324B, ZNF326, ZNF329, ZNF330, ZNF331, ZNF333, ZNF334, ZNF335, ZNF337, ZNF33A
- ZNF33B, ZNF34, ZNF341, ZNF343, ZNF345, ZNF346, ZNF347, ZNF35, ZNF350, ZNF354A, ZNF354B, ZNF354C, ZNF355P, ZNF358, ZNF362, ZNF366, ZNF367, ZNF37A, ZNF382, ZNF383, ZNF384, ZNF385A, ZNF385B, ZNF385C, ZNF385D, ZNF391, ZNF394, ZNF396, ZNF397, ZNF398, ZNF404, ZNF407, ZNF408, ZNF41, ZNF410, ZNF414, ZNF415, ZNF416, ZNF417, ZNF418, ZNF419, ZNF420, ZNF423, ZNF425, ZNF426, ZNF429, ZNF43, ZNF430, ZNF431, ZNF432
- ZNF433, ZNF436, ZNF438, ZNF439, ZNF44, ZNF440, ZNF441, ZNF442, ZNF443, ZNF444, ZNF445, ZNF446, ZNF449, ZNF45, ZNF451, ZNF454, ZNF460, ZNF461, ZNF462, ZNF467, ZNF468, ZNF469, ZNF470, ZNF471, ZNF473, ZNF474, ZNF475, ZNF479, ZNF48, ZNF480, ZNF483, ZNF484, ZNF485, ZNF486, ZNF487, ZNF488, ZNF490, ZNF491, ZNF492, ZNF493, ZNF496, ZNF497, ZNF500, ZNF501, ZNF502, ZNF506, ZNF507, ZNF510, ZNF511, ZNF512
- ZNF512B, ZNF513, ZNF514, ZNF516, ZNF517, ZNF518A, ZNF518B, ZNF519, ZNF521, ZNF524, ZNF525, ZNF526, ZNF527, ZNF528, ZNF529, ZNF530, ZNF532, ZNF534, ZNF536, ZNF540, ZNF541, ZNF542P, ZNF543, ZNF544, ZNF546, ZNF547, ZNF548, ZNF549, ZNF550, ZNF551, ZNF552, ZNF554, ZNF555, ZNF556, ZNF557, ZNF558, ZNF559, ZNF560, ZNF561, ZNF562, ZNF563, ZNF564, ZNF565, ZNF566, ZNF567, ZNF568, ZNF569, ZNF57, ZNF570, ZNF571
- ZNF572, ZNF573, ZNF574, ZNF575, ZNF576, ZNF577, ZNF578, ZNF579, ZNF580, ZNF581, ZNF582, ZNF583, ZNF584, ZNF585A, ZNF585B, ZNF586, ZNF587, ZNF587B, ZNF589, ZNF592, ZNF594, ZNF595, ZNF596, ZNF597, ZNF599, ZNF600, ZNF605, ZNF606, ZNF607, ZNF610, ZNF611, ZNF613, ZNF614, ZNF615, ZNF616, ZNF618, ZNF619, ZNF620, ZNF621, ZNF622, ZNF623, ZNF624, ZNF625, ZNF626, ZNF627, ZNF628, ZNF629, ZNF630, ZNF638, ZNF639
- ZNF641, ZNF644, ZNF646, ZNF648, ZNF649, ZNF652, ZNF653, ZNF654, ZNF655, ZNF658, ZNF658B, ZNF66, ZNF660, ZNF662, ZNF664, ZNF665, ZNF667, ZNF668, ZNF669, ZNF670, ZNF671, ZNF672, ZNF674, ZNF675, ZNF676, ZNF677, ZNF678, ZNF679, ZNF680, ZNF681, ZNF682, ZNF683, ZNF684, ZNF687, ZNF688, ZNF689, ZNF69, ZNF691, ZNF692, ZNF695, ZNF696, ZNF697, ZNF699, ZNF7, ZNF70, ZNF700, ZNF701, ZNF702P, ZNF705A, ZNF705B
- ZNF705D, ZNF705EP, ZNF705G, ZNF707, ZNF708, ZNF709, ZNF71, ZNF710, ZNF711, ZNF713, ZNF714, ZNF716, ZNF717, ZNF718, ZNF721, ZNF722, ZNF723, ZNF724, ZNF726, ZNF726P1, ZNF727, ZNF728, ZNF729, ZNF730, ZNF732, ZNF735, ZNF736, ZNF737, ZNF738, ZNF74, ZNF740, ZNF746, ZNF747, ZNF749, ZNF75A, ZNF75CP, ZNF75D, ZNF76, ZNF761, ZNF763, ZNF764, ZNF765, ZNF766, ZNF768, ZNF77, ZNF770, ZNF771, ZNF772, ZNF773, ZNF774
- ZNF775, ZNF776, ZNF777, ZNF778, ZNF780A, ZNF780B, ZNF781, ZNF782, ZNF783, ZNF784, ZNF785, ZNF786, ZNF787, ZNF789, ZNF79, ZNF790, ZNF791, ZNF792, ZNF793, ZNF799, ZNF8, ZNF80, ZNF800, ZNF805, ZNF808, ZNF81, ZNF813, ZNF814, ZNF816, ZNF818P, ZNF821, ZNF823, ZNF826P, ZNF827, ZNF829, ZNF83, ZNF831, ZNF833P, ZNF835, ZNF836, ZNF837, ZNF84, ZNF840P, ZNF841, ZNF843, ZNF844, ZNF845, ZNF846, ZNF85, ZNF850
- ZNF852, ZNF853, ZNF860, ZNF862, ZNF865, ZNF875, ZNF876P, ZNF878, ZNF879, ZNF880, ZNF883, ZNF888, ZNF891, ZNF892, ZNF90, ZNF91, ZNF92, ZNF93, ZNF98, ZNF99, ZNFX1, ZPR1, ZRANB1, ZRANB2, ZRSR2, ZRSR2P1, ZSCAN1, ZSCAN10, ZSCAN12, ZSCAN16, ZSCAN18, ZSCAN2, ZSCAN20, ZSCAN21, ZSCAN22, ZSCAN23, ZSCAN25, ZSCAN26, ZSCAN29, ZSCAN30, ZSCAN31, ZSCAN32, ZSCAN4, ZSCAN5A, ZSCAN5B, ZSCAN5C, ZSCAN5DP, ZSCAN9, ZSWIM2, ZUP1
- ZXDA, ZXDB, ZXDC, ZYG11A, ZYG11B, ZYX, ZZEF1

Category: Repeat (part 2 of 2)